MNXR207317: reaction in the MetaNetX namespace

Reaction: linoleoyl-CoA [side 1] + H(+) (MNXM1) [side 2] + ADP (MNXM40333) [side 2] + phosphate (MNXM9) [side 2] = linoleoyl-CoA [side 2] + ATP (MNXM3) [side 2] + H2O (WATER) [side 2]
Mass and charge balanced. Transport between compartments.

The same reaction in each source database:
- VMH r2502: Water [cytosol] + ATP [cytosol] + linoleic coenzyme A [cytosol] => h [cytosol] + ADP [cytosol] + hydrogenphosphate [cytosol] + linoleic coenzyme A [peroxisome]
